Pathway figure: TAAR1 acting on phosphorylated tyrosine hydroxylase
Paper: Striatal Tyrosine Hydroxylase Is Stimulated via TAAR1 by 3-Iodothyronamine, But Not by Tyramine or β-Phenylethylamine. Xiaoqun Zhang, et al. Front Pharmacol. 2018;9:166. PMC5837966, F7
Candidate Mus musculus genes, from OCR of the figure and alias matching: Taar1, gs, Gs, Th, Apk

Caption: Schematic graph show the cellular signaling pathway for TAAR1 acting on P-TH. TAAR1 is Gs-coupled receptor and activation of TAAR1 results in stimulating cAMP, PKA that can directly activate the phosphorylation of Ser40-TH. Another pathway involves PKA that activate P-I-1, which in turn inhibits protein phosphatase 1 (PP-1). PP-1 inhibits the phosphorylation of CamKII which active phosphorylation of Ser19-TH. CamKII can also inhibit protein phosphatase 2A (PP2A) which activates phosphorylation of Ser40-TH. This higher phosphorylation rate leads to the accumulation of DOPA.
